# Ugt2b1 (UDP-glucuronosyltransferase 2B1, P09875), Rattus norvegicus

Lipid metabolism enzyme curated in SwissLipids (SLP:000001699). Curated reactions: 1.

1. 1 UDP-alpha-D-glucuronate + 1 17beta-estradiol => 1 UDP + 1 17beta-estradiol 17-O-(beta-D-glucuronate) + 1 H+ (RHEA:52465)